# ZNF10
Organism: Homo sapiens
Identifier: P21506
Protein name: Zinc finger protein 10

Regulation collected from pathway and interaction resources:
1. TRIM28 (Transcription intermediary factor 1-beta) acts on ZNF10 [BioGRID, HINT, HPRD, Lit-BM-17, PhosphoPoint, SPIKE; PMID 10022127, 20176155, 35162997, 9016654, 10653693, 10748030, 19850934, 21170338, 35271311, 8769649, 17512541]
2. TRIM24 (Transcription intermediary factor 1-alpha) acts on ZNF10 [HPRD, PhosphoPoint; PMID 9016654]

Intercellular roles and location: intracellular